Complex: GBAF (SWI/SNF) ATP-dependent chromatin remodeling complex, ACTL6A-BICRA-SMARCA2 variant
Organism: Mus musculus
Complex Portal accession: CPX-4202
Also called: GBAF complex; non-canonical SWI/SNF complex; non-canonical BAF complex; mammalian SWI/SNF complex; GBAF ATP-dependent chromatin remodeling complex; SWI/SNF ATP-dependent chromatin remodelling complex; GBAF chromatin remodeling complex; SWI/SNF complex; SWItch/Sucrose Non-Fermentable complex; BAF complex; BRM-associated factors complex; mSWI/SNF complex; GLTSCR1-containing chromatin remodeling complex; ncBAF complex; non-canonical BRD9-containing BAF chromatin remodeling complex

An ATP-dependent chromatin remodeling complex that is predominately recruited to Ctcf (Q61164), Klf4 (Q60793) and Sp5-dependent targets sites, promoters and enhancers, depending on cell type. Targeted to chromatin, especially to H3K27ac, H3K4me1 and H3K4me3 markers, via by the bromo domain of its BRD9 subunit. Recruitment may be aided by Brd4 (Q9ESU6), especially in embryonic stem cells (ESC). Acts predominantly as a transcriptional activator that regulates tissue development, cell differentiation and cell proliferation and maintains naive pluripotency in ESC.

Properties: The SWI/SNF complexes have been reported as consisting of 8 to 14 subunits. It is likely that the two ATPases, Smarca2/Brm and Smarca4/Brg1, do not co-occur in the same complex. It is unclear if the 3 Bcl7 protein occur in the same complex or form further variants. May contain 2 instances of subunit Smarcc1. Closely related to Bicral (Gltscr1l) variant (CPX-4204). Distinguished from the canonical SWI/SNF complexes by the inclusion of Bcl7a/b/c, Bicra, Brd9 and Ss18 and lack of canonical core subunits Arid1a/b (A2BH40/E9Q4N7), Dpf2 (Q61103), Smarcb1 (Q9Z0H3), or Smarce1 (O54941).

Gene Ontology: GBAF complex (GO:0140288); chromatin remodeling (GO:0006338); ATPase activity (GO:0016887); chromatin (GO:0000785); ATP binding (GO:0005524); negative regulation of cell differentiation (GO:0045596); regulation of transcription from RNA polymerase II promoter (GO:0006357); positive regulation of stem cell population maintenance (GO:1902459); positive regulation of cell population proliferation (GO:0008284); ATPase-dependent chromatin remodeler activity (GO:0140658)

Components:
- Bicra (BRD4-interacting chromatin-remodeling complex-associated protein, UniProt F8VPZ9)
- Bcl7c (B-cell CLL/lymphoma 7 protein family member C, UniProt O08664)
- Actb (Actin, cytoplasmic 1, UniProt P60710)
- Smarcc1 (SWI/SNF complex subunit SMARCC1, UniProt P97496)
- Brd9 (Bromodomain-containing protein 9, UniProt Q3UQU0)
- Smarcd1 (SWI/SNF-related matrix-associated actin-dependent regulator of chromatin subfamily D member 1, UniProt Q61466)
- Ss18 (Protein SSXT, UniProt Q62280)
- Smarca2 (SWI/SNF-related matrix-associated actin-dependent regulator of chromatin subfamily A member 2, UniProt Q6DIC0)
- Bcl7b (B-cell CLL/lymphoma 7 protein family member B, UniProt Q921K9)
- Bcl7a (B-cell CLL/lymphoma 7 protein family member A, UniProt Q9CXE2)
- Actl6a (Actin-like protein 6A, UniProt Q9Z2N8)

EC: 3.6.4
Evidence: biological system reconstruction evidence based on inference from background scientific knowledge used in manual assertion (ECO:0005547)
References: PMID 11790558, PMID 23644491, PMID 9843504, PMID 28408647, PMID 30397315, PMID 12620226, PMID 29374058, PMID 30510198, PMID PPR59167